Relations of Homo sapiens STX19 in Comparative Toxicogenomics Database, through Pathway Commons

STX19 is affected by Arsenic [PMID 32525701]; Lactic Acid [PMID 30851411]; S-(1,2-dichlorovinyl)-L-cysteine [PMID 35811015]; avobenzone [PMID 31016361]; benzo[a]pyrene [PMID 27901495, 30157460]; benzo[e]pyrene [PMID 30157460]; methapyrilene [PMID 30157460]; nickel atom [PMID 24768652]; sodium arsenite [PMID 28595984, 34032870].